Relations of Homo sapiens ITGB2 in Comparative Toxicogenomics Database, through Pathway Commons
Pathway Commons computed the links between genes from records about chemicals. Many just mean that two genes share a chemical or a treatment in the cited papers.

ITGB2 controls expression of TNF [PMID 12538815].
ITGB2 has its expression controlled by CSF3 [PMID 18055984, 27737899]; EP300 [PMID 16581781]; GABPA [PMID 16581781]; INS [PMID 28628672]; PPARA [PMID 19710929]; S100B; TGFB1 [PMID 30165855]; TNF.
ITGB2 has its state changed by ALOX5 [PMID 7473568, 9609743, 9742967, 15501964, 18096136, 20436887]; ALOX5AP [PMID 7473568, 9609743]; C5 [PMID 7473568, 10477617]; CYP17A1 [PMID 16702327, 29740324]; IL1B [PMID 7473568, 18759268]; LTA4H [PMID 2827578, 7473568, 17371808, 20840853]; TNF.
ITGB2 is affected by (+)-catechin [PMID 17103373]; (20S)-ginsenoside Rh1 [PMID 21875580]; (S)-ropivacaine [PMID 9336308]; 1-naphthyl isothiocyanate [PMID 27344345]; 17alpha-ethynylestradiol [PMID 27344345]; 17beta-estradiol [PMID 20226447, 30165855]; 2-(2-amino-3-methoxyphenyl)chromen-4-one [PMID 20883105]; 3,3',5,5'-tetrabromobisphenol A [PMID 21623697]; 3-isobutyl-1-methyl-7H-xanthine [PMID 28628672]; 5-azacytidine [PMID 19194470]; 5-fluorouracil [PMID 15485462]; 9-cis-retinoic acid; Arsenic Trioxide [PMID 20458559]; Calcimycin [PMID 8094364]; Enterolactone [PMID 29740324]; FREE Fe [PMID 20368581]; Formylmethionyl-leucyl-phenylalanine methyl ester [PMID 9605577]; Iron [PMID 20368581]; LY294002 [PMID 16963453]; N-formyl-L-methionyl-L-leucyl-L-phenylalanine [PMID 10215738, 16393473, 21664406]; Pentoxifylline [PMID 1976392]; Resveratrol [PMID 9605577, 25888808]; SU6656 [PMID 16963453]; Vitamin D metabolite [PMID 20368581]; Zinc deficiency [PMID 19071009].
ITGB2 is affected by acetylsalicylic acid [PMID 15140583]; acrolein [PMID 32699268]; acteoside [PMID 16393473]; aflatoxin B1 [PMID 22100608]; all-trans-retinoic acid [PMID 15498508, 16322068, 16581781, 18055984, 33167477]; alpha-pinene [PMID 32699268]; aristolochic acid A [PMID 33212167]; asbestos [PMID 22398240]; atorvastatin [PMID 12615677]; benzene [PMID 16188091, 20036648]; benzo[a]pyrene [PMID 22228805, 22316170, 26314263, 27901495, 30157460]; bisphenol A [PMID 14555285, 28628672, 31601247, 32156529, 34973380]; butanal [PMID 26079696]; cerivastatin [PMID 12615677]; cobalt dichloride [PMID 26314263]; crocidolite asbestos [PMID 23634900]; cyclosporin A [PMID 25562108]; dexamethasone [PMID 28628672]; diazinon [PMID 22964155]; dimethyl sulfoxide [PMID 15964820]; diuron [PMID 35967413]; formaldehyde [PMID 23649840]; fulvestrant [PMID 31601247]; hydroquinone [PMID 19148301]; indirubin [PMID 16115123].
ITGB2 is affected by indometacin [PMID 28628672]; isoflavones [PMID 16365062]; isotretinoin [PMID 20436886]; josamycin [PMID 8096833]; leukotriene B4 [PMID 7473568]; lidocaine [PMID 9336308]; methotrexate [PMID 21678067]; methyl methanesulfonate [PMID 23649840, 26011545]; methylmercury(1+) [PMID 26314263]; nickel atom [PMID 25583101]; nitric oxide [PMID 16963453]; ochratoxin A [PMID 26314263]; ozone [PMID 32699268]; pentanal [PMID 26079696]; phorbol 13-acetate 12-myristate [PMID 16393473, 20883105]; pirinixic acid [PMID 19710929]; plaunotol [PMID 10215738]; progesterone [PMID 20226447, 21540246]; quercetin [PMID 17103373]; silicon dioxide [PMID 25895662]; silver molecular entity [PMID 29703973]; simvastatin [PMID 12615677]; sodium arsenite [PMID 29301061, 34032870]; staurosporine [PMID 16393473]; sulfasalazine [PMID 8094364].
ITGB2 is affected by sulforaphane [PMID 26833863]; tamibarotene [PMID 15498508, 27737899]; theophylline [PMID 16083514]; tributylstannane [PMID 20883105, 26314263]; triphenyltin analog [PMID 12788061]; valproic acid [PMID 23527032, 29154799]; volatile organic compound [PMID 32699268]; wortmannin [PMID 16963453]; zoledronic acid [PMID 24714768].
ITGB2 is in a complex with ITGA2B; ITGAL [PMID 12297042, 14681455, 19693543]; ITGAM [PMID 8871662, 12297042, 14681455, 19693543].